EC 2.3.1.292: (phenol)carboxyphthiodiolenone synthase (BRENDA)
Reaction: 3 malonyl-CoA + 2 (S)-methylmalonyl-CoA + + 5 NADPH = + 5 CoA + 5 NADP+ + 5 CO2 + 2 H2O
Synonyms: phenolphthiocerol/phthiocerol polyketide synthase, PpsA, ppsABCDE, PpsB, PpsE
MetaCyc pathways: phenolphthiocerol biosynthesis; phthiocerol biosynthesis

Protein in Mycobacterium tuberculosis: studied in [Trivedi 2005, Rao 2004]
Natural substrates and products in Mycobacterium tuberculosis: 3 malonyl-CoA + 2 (S)-methylmalonyl-CoA + 17-(4-hydroxyphenyl)heptadecanoyl-[(phenol)carboxyphthiodiolenone synthase] + 5 NADPH -> C35-(phenol)carboxyphthiodiolenone-[(phenol)carboxyphthiodiolenone synthase] + 5 CoA + 5 NADP+ + 5 CO2 + 2 H2O [Trivedi 2005, Rao 2004]; 3 malonyl-CoA + 2 (S)-methylmalonyl-CoA + 19-(4-hydroxyphenyl)-nonadecanoyl-[(phenol)carboxyphthiodiolenone synthase] + 5 NADPH -> C37-(phenol)carboxyphthiodiolenone-[(phenol)carboxyphthiodiolenone synthase] + 5 CoA + 5 NADP+ + 5 CO2 + 2 H2O [Trivedi 2005, Rao 2004]; 3 malonyl-CoA + 2 (S)-methylmalonyl-CoA + docosanoyl-[(phenol)carboxyphthiodiolenone synthase] + 5 NADPH -> C34-carboxyphthiodiolenone-[(phenol)carboxyphthiodiolenone synthase] + 5 CoA + 5 NADP+ + 5 CO2 + 2 H2O [Trivedi 2005, Rao 2004]; 3 malonyl-CoA + 2 (S)-methylmalonyl-CoA + icosanoyl-[(phenol)carboxyphthiodiolenone synthase] + 5 NADPH -> C32-carboxyphthiodiolenone-[(phenol)carboxyphthiodiolenone synthase] + 5 CoA + 5 NADP+ + 5 CO2 + 2 H2O [Trivedi 2005, Rao 2004]
Substrates and products in Mycobacterium tuberculosis: the enzyme shows a strict specificity for malonyl-CoA [Trivedi 2005]; the PpsE protein interacts with the type II thioesterase TesA of Mycobacterium tuberculosis. FadD26 does not interact with PpsE [Rao 2004]
KM in Mycobacterium tuberculosis: 0.0701 mM for (S)-methylmalonyl-CoA (wild type enzyme, at pH 7.0 and 30°C) [Trivedi 2005]; 0.1176 mM for malonyl-CoA (mutant enzyme S726F, at pH 7.0 and 30°C) [Trivedi 2005]; 0.2386 mM for (S)-methylmalonyl-CoA (mutant enzyme S726F, at pH 7.0 and 30°C) [Trivedi 2005]
kcat in Mycobacterium tuberculosis: 0.02 s-1 for (S)-methylmalonyl-CoA (mutant enzyme S726F, at pH 7.0 and 30°C) [Trivedi 2005]; 0.102 s-1 for malonyl-CoA (mutant enzyme S726F, at pH 7.0 and 30°C) [Trivedi 2005]; 0.22 s-1 for (S)-methylmalonyl-CoA (wild type enzyme, at pH 7.0 and 30°C) [Trivedi 2005]
kcat/KM in Mycobacterium tuberculosis: 0.0838 mM-1 s-1 for (S)-methylmalonyl-CoA (mutant enzyme S726F, at pH 7.0 and 30°C) [Trivedi 2005]; 0.9659 mM-1 s-1 for malonyl-CoA (mutant enzyme S726F, at pH 7.0 and 30°C) [Trivedi 2005]; 3.1339 mM-1 s-1 for (S)-methylmalonyl-CoA (wild type enzyme, at pH 7.0 and 30°C) [Trivedi 2005]
Function in Mycobacterium tuberculosis: metabolism (the first step of phthiocerol synthesis is catalyzed by PpsA protein. The lauroyl diketide from PpsA protein is transferred to the beta-ketoacyl ACP synthase domain of PpsB protein (formation of the diol moiety of phthiocerol). PpsE catalyzes the final step in the synthesis of phthiocerol) [Trivedi 2005]
Variants in Mycobacterium tuberculosis: S726F (the mutant shows 3% of wild type activity) [Trivedi 2005]
Subunits in Mycobacterium tuberculosis: x * 163000, PpsE, SDS-PAGE [Trivedi 2005]; x * 170000, PpsB, SDS-PAGE [Trivedi 2005]; x * 200000, PpsA, SDS-PAGE [Trivedi 2005]; x * 64400, His-tagged PpsE protein, SDS-PAGE [Rao 2004]
Cloning in Mycobacterium tuberculosis: expressed in Escherichia coli BL21(DE3) cells [Trivedi 2005]
Purification in Mycobacterium tuberculosis: Ni-NTA column chromatography and Resource Q column chromatography [Trivedi 2005]; Ni-NTA resin column chromatography [Rao 2004]
Names used in Mycobacterium tuberculosis: PpsA [Trivedi 2005]; PpsB [Trivedi 2005]; PpsE [Trivedi 2005, Rao 2004]; phenolphthiocerol/phthiocerol polyketide synthase [Rao 2004]

Protein in Mycobacterium tuberculosis H37Rv: studied in [Trivedi 2005, Rao 2004]
Natural substrates and products in Mycobacterium tuberculosis H37Rv: 3 malonyl-CoA + 2 (S)-methylmalonyl-CoA + 17-(4-hydroxyphenyl)heptadecanoyl-[(phenol)carboxyphthiodiolenone synthase] + 5 NADPH -> C35-(phenol)carboxyphthiodiolenone-[(phenol)carboxyphthiodiolenone synthase] + 5 CoA + 5 NADP+ + 5 CO2 + 2 H2O [Trivedi 2005, Rao 2004]; 3 malonyl-CoA + 2 (S)-methylmalonyl-CoA + 19-(4-hydroxyphenyl)-nonadecanoyl-[(phenol)carboxyphthiodiolenone synthase] + 5 NADPH -> C37-(phenol)carboxyphthiodiolenone-[(phenol)carboxyphthiodiolenone synthase] + 5 CoA + 5 NADP+ + 5 CO2 + 2 H2O [Trivedi 2005, Rao 2004]; 3 malonyl-CoA + 2 (S)-methylmalonyl-CoA + docosanoyl-[(phenol)carboxyphthiodiolenone synthase] + 5 NADPH -> C34-carboxyphthiodiolenone-[(phenol)carboxyphthiodiolenone synthase] + 5 CoA + 5 NADP+ + 5 CO2 + 2 H2O [Trivedi 2005, Rao 2004]; 3 malonyl-CoA + 2 (S)-methylmalonyl-CoA + icosanoyl-[(phenol)carboxyphthiodiolenone synthase] + 5 NADPH -> C32-carboxyphthiodiolenone-[(phenol)carboxyphthiodiolenone synthase] + 5 CoA + 5 NADP+ + 5 CO2 + 2 H2O [Trivedi 2005, Rao 2004]
Substrates and products in Mycobacterium tuberculosis H37Rv: the enzyme shows a strict specificity for malonyl-CoA [Trivedi 2005]; the PpsE protein interacts with the type II thioesterase TesA of Mycobacterium tuberculosis. FadD26 does not interact with PpsE [Rao 2004]

References:
[Trivedi 2005] Trivedi, O.; Arora, P.; Vats, A.; Ansari, M.; Tickoo, R.; Sridharan, V.; Mohanty, D.; Gokhale, R. Dissecting the mechanism and assembly of a complex virulence mycobacterial lipid (2005), Mol. Cell., 17, 631-643 .
[Rao 2004] Rao, A.; Ranganathan, A. Interaction studies on proteins encoded by the phthiocerol dimycocerosate locus of Mycobacterium tuberculosis (2004), Mol. Genet. Genomics, 272, 571-579 .